Candidate Homo sapiens genes, from OCR of the figure and alias matching: LHCGR, FSHR, GNRHR, FOXP3, CTLA4, PTPN22, AMH, FBN3, CYP17A1, TRH, CYP1B1, FOXE1, HT

Caption: Schematic presentation of possible cross-linkages between PCOS and HT. Involvement of the most important genetic factors and molecular pathways. Treg cell dysregulation emerges as a critical point in the genetic and functional network linking the two diseases. In PCOS, genetic variation emphasizes the contribution of both hormonal imbalance (gonadotropins, androgens, and female sex hormones) and metabolic factors (IR and INS secretion), often interacting through a feedback loop. Suppression of TGF-β signaling pathway in combination with IR may lead to dysregulation of Treg cells and promotion of autoimmunity in women with PCOS (red line connections). Possible interaction of ncRNA (miRNA, lncRNA) with TGF-β signaling. The most important genes are indicated in blue; darker blue designates susceptibility genes for both diseases.
Paper: Genetic Susceptibility to Joint Occurrence of Polycystic Ovary Syndrome and Hashimoto’s Thyroiditis: How Far Is Our Understanding?. Natalia Zeber-Lubecka, et al. Front Immunol. 2021;12:606620. PMC7968419, Figure 1
Pathway figure: Schematic presentation of possible cross-linkages between PCOS and HT
